Organism: Aquifex aeolicus (strain VF5)

Sub-pathway: prephenate from chorismate
Step 1 of 1: Bifunctional chorismate mutase/prephenate dehydratase, gene pheA (aq_951), UniProt O67085, EC 5.4.99.5, 4.2.1.51
  chorismate = prephenate [RHEA:13897]
  prephenate + H(+) = 3-phenylpyruvate + CO2 + H2O [RHEA:21648]
  Location: Cytoplasm
  Evidence for the pathway: by similarity

Pathway: prephenate biosynthesis (metabolic intermediate biosynthesis) in Aquifex aeolicus (strain VF5).
